FKBP1B (Homo sapiens): relations recorded in HumanCyc
These relations were computed from reaction records, so a cited paper may support only one of the underlying steps.

FKBP1B controls consumption of peptidylproline (omega=180).
FKBP1B controls production of peptidylproline (omega=0).